NUCKS1
Organism: Homo sapiens
Identifier: Q9H1E3
Protein name: Nuclear ubiquitous casein and cyclin-dependent kinase substrate 1

Regulation collected from pathway and interaction resources:
- CDK1 (Cyclin-dependent kinase 1) inhibits NUCKS1 [HPRD, PhosphoSite, SIGNOR, iPTMnet, phosphoELM; PMID 18491381, 12413487]
- ATM (Serine-protein kinase ATM) acts on NUCKS1 [SPIKE; PMID 17525332]
- Signalling regulators without a cited paper, each acts on NUCKS1: CDK2 [HPRD, PhosphoSite, iPTMnet, phosphoELM]
- Signalling regulators without a cited paper, each activates NUCKS1: SMAD2 [Wang]
- AR (Androgen receptor) regulates transcription of NUCKS1 [HTRIdb; PMID 20610535]
- Phosphorylation at Ser181 by CDK1 [HPRD, PhosphoSite, SIGNOR, phosphoELM; PMID 12413487]; CDK2 [HPRD, PhosphoSite, phosphoELM]
- Binding partners, no direction known: MDM2 [HINT, Lit-BM-17; PMID 20195357, 24124579]

Intercellular roles and location: intracellular